Text mining of the figure suggests these Homo sapiens genes: TSHR, COMP, ACP7, INS, INSR, CIDEC, PDE3B, NPY, MAG

Caption: KEGG pathway “Regulation of lipolysis”, significantly associated with CD36 abundance. Color scale showing up- (red) and down-regulation (green) of affected proteins. Supplementary Figure S3 shows boxplots of different expressions of relevant genes (PPP3CA, PPP3CB, PIK3R1, PLCG2) of this pathway
Paper: High CD36 expression in the tumor microenvironmental vasculature correlates with unfavorable overall survival in high grade serous ovarian cancer. Christina T. Grech, et al. Sci Rep. 2025;15(NA). PMC12130507, F4
Pathway figure: KEGG pathway “Regulation of lipolysis”, significantly associated with CD36 abundance
